Caption: The schematic diagram of XBP1s production. Under normal circumstances, IRE1α is located on the ER membrane and binds to Grp78. Upon ER stress, IRE1α separates from Grp78 and oligomerizes, resulting in its autophosphorylation. Nascent XBP1u polypeptide recruits its own mRNA to the ER membrane through a hydrophobic region (HR) within XBP1u, facilitating the activated IRE1α to splice 26 nucleotides from the XBP1u mRNA. In addition, the C-terminus of XBP1u results in translational pausing (TP), which increases the efficiency of this process. After splicing, the generated 2′,-3′-cyclic phosphate structure at the cleavage site is enzymatically joined to form the mature XBP1s mRNA. During the early UPR, eIF2α phosphorylation by PERK inhibits XBP1s mRNA translation. Then, both the number of XBP1s mRNAs generated by splicing and translation suppression result in the stabilization and slow turnover of XBP1s mRNA. During the progression of the UPR, eIF2α is dephosphorylated by GADD34, an ER-associated phosphatase regulatory subunit, and translation is then reinitiated, resulting in rapid XBP1s mRNA turnover. Finally, synthesized XBP1s protein stimulates XBP1 transcription and its nuclear translocation to mediate the transcription of additional factors through a positive feedback mechanism. In addition, XBP1u may interact with XBP1s to mediate its proteasomal degradation in the cytosol. eIF2α, eukaryotic initiation factor-2α; ER, endoplasmic reticulum; IRE1, inositol-requiring enzyme 1; PERK, PKR-like ER kinase; UPR, unfolded protein response; XBP1, X-box binding protein 1; XBP1s, spliced XBP1; XBP1u, unspliced XBP1.
Paper: Involvement of the IRE1α-XBP1 Pathway and XBP1s-Dependent Transcriptional Reprogramming in Metabolic Diseases. Rong Wu, et al. DNA Cell Biol. 2015 Jan 1;34(1):6-18. PMC4281841, F1
Pathway figure: Involvement of the IRE1Alpha-XBP1 Pathway and XBP1s-Dependent Transcriptional Reprogramming in Metabolic Diseases
